EC 1.5.3.1: sarcosine oxidase (BRENDA) (part 4 of 4)
Reaction: sarcosine + H2O + O2 = glycine + formaldehyde + H2O2

Purification:
- affinity matrix is 5-formyltetrahydrofolate coupled to AH-sepharose; Corynebacterium sp. [Kvalnes-Krick 1987]
- affinity-purification, 4-aminopyrrole-2-carboxylic acid as the affinity ligand, which is coupled with Sepharose CL 4B via spacers composed of epichlorohydrin and ethylenediamine. With the affinity medium, the purification process consists of only one affinity chromatography step to capture monomeric enzyme. The purified enzyme iss 94% and 96% pure when analyzed on an HPLC and reducing SDS-PAGE; Bacillus sp. BSD-8 [Tong 2013]
- DEAEcellulose, QAE-Sephadex, and Ultrogel column chromatographies; Corynebacterium sp. U-96 [Hayashi 1980b]
- HiTrap DEAE column chromatography, HisTrap column chromatography, HiTrap phenyl column chromatography, Resources Q column chromatography, and Superdex 200 gel filtration; Corynebacterium sp. U-96 [Ida 2005b]
- native enzyme by ammoniumm sulfate fractionation, hydrophobic interaction and anion exchange chromatography, and gel filtration; Bacillus sp. (in: Bacteria) [Liu 2010]
- P-1; Corynebacterium sp. [Kvalnes-Krick 1986]
- recombinant His-tagged alpha and beta subunits from Escherichia coli strain BL21(DE3) by nickel affinity chromatography to homogeneity; Thermococcus kodakarensis [Lee 2012]
- recombinant native and mutant enzyme; Bacillus sp. (in: Bacteria) [Hassan-Abdallah 2008b]
- recombinant protein; Bacillus sp. (in: Bacteria) [Guo 2006]
- recombinant protein, purified by one step of affinity purification on a Ni-Sepharose column, and another step of ion-exchange purification on a DEAE column; Thermomicrobium roseum [Zheng 2018]
- recombinant proteins; Bacillus sp. (in: Bacteria) [Hassan-Abdallah 2008a]
- recombinant proteins using His-tag; Bacillus sp. (in: Bacteria) [Zhao 2008]
- straight gram-negative rod; Bacteria [Frisell 1971]
- to homogeneity; Corynebacterium sp. [Mukouyama 2004]
- U-96; Corynebacterium sp. [Suzuki 1981, Hayashi 1980a]

Renaturation:
- production of soluble apoenzyme lacking FAD by controlled expression in Escherichia coli. Reconstitution of enzyme by incubation with FAD. Autoflavinylation occurs in a reaction that proceeds via reduced flavin intermediate and requires only apoenzyme and FAD; Bacillus sp. (in: Bacteria) [Hassan-Abdallah 2005]
- reconstitution of holoprotein from inclusion bodies, suitable conditions for binding of flavoprotein to apoprotein are 0.3 g/l protein concentration, pH 8.5, 4°C, ratio of GSH/GSSH 2; Bacillus sp. (in: Bacteria) [Wang 2018]

Application:
- analysis (improved amperometric biosensor for detection of creatinine based on immobilization of nanoparticles of creatininase, creatinase, and sarcosine oxidase onto glassy carbon electrode. The biosensor shows optimum response within 2 s at pH 6.0 in 0.1 M sodium phosphate buffer and 25°C, when operated at 1.0 V against Ag/AgCl. Recoveries of added creatinine in sera are 97.97% for 0.1 mM and 98.76% for 0.15 mM); Bacillus sp. (in: Bacteria) [Kumar 2017]
- analysis (sarcosine oxidases can be applied in enzymatic measuring of creatinine); Bacillus sp. (in: Bacteria) [Liu 2010]
- diagnostics (a photobioelectrochemical sensor based on CdSe/ZnS quantum dot and sarcosine oxidase is developed to determine sarcosine concentrations. The linear range is from 0.1 mM to 1 mM and the sensitivity depends on the number of immobilised enzyme layers.It is demonstrated that the [SOD/PAH]6-layer system is well suited for sensitive sarcosine detection. Sarcosine is an intermediate in the enzymatic analysis of creatinine, and thus, a sarcosine sensor can be beneficial for the diagnosis of kidney diseases); Bacillus sp. BSD-8 [Riedel 2013]
- diagnostics (developement of a simple and low cost electrochemical enzymatic biosensor for the determination of sarcosine in urine, based on the covalent immobilization of sarcosine oxidase, using N-ethyl-N-(3-dimethylaminopropyl) carbodiimide and N-hydroxysuccinimide, on the surface of the screen-printed carbon electrode.The biosensor presents high analytical performance features, such as large concentration linear range (10-100 nM), low detection limit (16 nM) and large storage stability (60 days). The biosensor is successfully applied to the analysis of sarcosine in synthetic urine samples); Bacillus sp. BSD-8 [Rebelo 2014]
- diagnostics (sarcosine oxidase is an important diagnostic enzyme in the renal function examination); Bacillus sp. (in: Bacteria) [Tong 2015]
- medicine (a photobioelectrochemical sensor based on CdSe/ZnS quantum dot and sarcosine oxidase is developed to determine sarcosine concentrations. The linear range is from 0.1 mM to 1 mM and the sensitivity depends on the number of immobilised enzyme layers.It is demonstrated that the [SOD/PAH]6-layer system is well suited for sensitive sarcosine detection. Sarcosine is an intermediate in the enzymatic analysis of creatinine, and thus, a sarcosine sensor can be beneficial for the diagnosis of kidney diseases); Bacillus sp. BSD-8 [Riedel 2013]
- medicine (developement of a simple and low cost electrochemical enzymatic biosensor for the determination of sarcosine in urine, based on the covalent immobilization of sarcosine oxidase, using N-ethyl-N-(3-dimethylaminopropyl) carbodiimide and N-hydroxysuccinimide, on the surface of the screen-printed carbon electrode.The biosensor presents high analytical performance features, such as large concentration linear range (10-100 nM), low detection limit (16 nM) and large storage stability (60 days). The biosensor is successfully applied to the analysis of sarcosine in synthetic urine samples); Bacillus sp. BSD-8 [Rebelo 2014]
- medicine (the enzyme can be used as biosensor for the analysis of sarcosine in urine samples); Bacillus sp. (in: Bacteria) [Rebelo 2014]

Names used:
- heterotetrameric sarcosine oxidase; Corynebacterium sp. U-96 [Lahham 2021, Ida 2005b]
- monomeric sarcosine oxidase; Bacillus sp. (in: Bacteria), Corynebacterium sp. U-96 [Hassan-Abdallah 2008a, Hassan-Abdallah 2008b, Zhao 2008, Saito 2007]
- MSOX; Bacillus sp. (in: Bacteria), Corynebacterium sp. U-96, Bacillus sp. BSD-8 [Hassan-Abdallah 2008a, Hassan-Abdallah 2008b, Zhao 2008, Saito 2007, Pietra 2015]
- sarcosine : oxygen oxidoreductase (demethylating); Corynebacterium sp. U-96 [Hayashi 1983c]
- sarcosine: O2 oxidoreductase; Arthrobacter sp. [Pundir 2011]
- sarcosine:oxygen oxidoreductase (demethylating); Corynebacterium sp. U-96 [Hayashi 1980b]
- SO; Corynebacterium sp. [Mukouyama 2004]
- SO-U96; Corynebacterium sp. [Mukouyama 2004, Saito 2012]
- SOX; Thermococcus kodakarensis, Bacillus sp. (in: Bacteria), Thermomicrobium roseum [Lee 2012, Rebelo 2014, Zheng 2018]
- SoxA; Bacillus sp. B-0618 [Abe 2017]
- trd_1773; Thermomicrobium roseum [Zheng 2018]
- TSOX; Corynebacterium sp. U-96 [Lahham 2021, Ida 2005b]

Organism:
- recombinant protein; Arthrobacter sp. [Harris 2000]
- U-96; Corynebacterium sp. [Hayashi 1984]

References:
[Suzuki 1981] Suzuki, M. Purification and some properties of sarcosine oxidase from Corynebacterium sp. U-96 (1981), J. Biochem., 89, 599-607.
[Hayashi 1980a] Hayashi, S.; Nakamura, S.; Suzuki, M. Corynebacterium sarcosine oxidase: a unique enzyme having covalently-bound and noncovalently-bound flavins (1980), Biochem. Biophys. Res. Commun., 96, 924-930.
[Hayashi 1984] Hayashi, S. Mechanism of reduction of Corynebacterium sarcosine oxidase by dithiothreitol (1984), J. Biochem., 95, 1201-1207.
[Frisell 1971] Frisell, W.R. One-carbon metabolism in microorganisms. I. Oxidative demethylation in a sarcosine-utilizing bacterium (1971), Arch. Biochem. Biophys., 142, 213-222.
[Kvalnes-Krick 1986] Kvalnes-Krick, K.; Schuman Jorns, M. Bacterial sarcosine oxidase: Comparison of two multisubunit enzymes containing both covalent and noncovalent flavin (1986), Biochemistry, 25, 6061-6069.
[Kvalnes-Krick 1987] Kvalnes-Krick, K.; Schuman Jorns, M. Interaction of tetrahydrofolate and other folate derivates with bacterial sarcosine oxidase (1987), Biochemistry, 26, 7391-7395.
[Harris 2000] Harris, R.J.; Meskys, R.; Sutcliffe, M.J.; Scrutton, N.S. Kinetic studies of the mechanism of carbon-hydrogen bond breakage by the heterotetrameric sarcosine oxidase of Arthrobacter sp. 1-IN (2000), Biochemistry, 39, 1189-1198.
[Mukouyama 2004] Mukouyama, E.B.; Oguchi, M.; Kodera, Y.; Maeda, T.; Suzuki, H. Low pKa lysine residues at the active site of sarcosine oxidase from Corynebacterium sp. U-96 (2004), Biochem. Biophys. Res. Commun., 320, 846-851.
[Guo 2006] Guo, K.; Ma, X.; Sun, G.; Zhao, Y.; Li, X.; Zhao, W.; Kai, L. Expression and characterization of a thermostable sarcosine oxidase (SOX) from Bacillus sp. in Escherichia coli (2006), Appl. Microbiol. Biotechnol., 73, 559-566.
[Hassan-Abdallah 2005] Hassan-Abdallah, A.; Bruckner, R.C.; Zhao, G.; Jorns, M.S. Biosynthesis of covalently bound flavin: isolation and in vitro flavinylation of the monomeric sarcosine oxidase apoprotein (2005), Biochemistry, 44, 6452-6462.
[Hassan-Abdallah 2008a] Hassan-Abdallah, A.; Zhao, G.; Jorns, M.S. Covalent flavinylation of monomeric sarcosine oxidase: identification of a residue essential for holoenzyme biosynthesis (2008), Biochemistry, 47, 1136-1143.
[Hassan-Abdallah 2008b] Hassan-Abdallah, A.; Zhao, G.; Chen, Z.W.; Mathews, F.S.; Schuman Jorns, M. Arginine 49 is a bifunctional residue important in catalysis and biosynthesis of monomeric sarcosine oxidase: a context-sensitive model for the electrostatic impact of arginine to lysine mutations (2008), Biochemistry, 47, 2913-2922.
[Zhao 2008] Zhao, G.; Bruckner, R.C.; Jorns, M.S. Identification of the oxygen activation site in monomeric sarcosine oxidase: role of lys265 in catalysis (2008), Biochemistry, 47, 9124-9135.
[Saito 2007] Saito, M.; Kanno, M.; Iizuka, H.; Suzuki, H. Kinetic studies on the role of Lys-171 and Lys-358 in the beta subunit of sarcosine oxidase from Corynebacterium sp. U-96 (2007), J. Biochem., 141, 799-815.
[Liu 2010] Liu, H.; Sun, G.; Ma, X.; Sun, L.; Lu, X.; Zhang, P. Purification and characterization of a sarcosine oxidase from Bacillus sp. BSD-8 (2010), Chin. J. Biotechnol., 26, 335-340.
[Lee 2012] Lee, S.; Jia, B.; Pham, B.P.; Shao, Y.; Kwak, J.M.; Cheong, G.W. Architecture and characterization of sarcosine oxidase from Thermococcus kodakarensis KOD1 (2012), Extremophiles, 16, 87-93.
[Pundir 2011] Pundir, C.; Chauhan, N.; Kumari, G.; Vandana, C. Immobilization of Arthrobacter sarcosine oxidase onto alkylamine and arylamine glass and its application in serum sarcosine determination (2011), Indian J. Biotechnol., 10, 219-223.
[Saito 2012] Saito, M.; Itoh, A.; Suzuki, H. Deuterium kinetic isotope effects in heterotetrameric sarcosine oxidase from Corynebacterium sp. U-96: the anionic form of the substrate in the enzyme-substrate complex is a reactive species (2012), J. Biochem., 151, 633-642.
[Rebelo 2014] Rebelo, T.S.; Pereira, C.M.; Sales, M.G.; Noronha, J.P.; Costa-Rodrigues, J.; Silva, F.; Fernandes, M.H. Sarcosine oxidase composite screen-printed electrode for sarcosine determination in biological samples (2014), Anal. Chim. Acta, 850, 26-32 .
[Pietra 2015] Pietra, F. On the quest of dioxygen by monomeric sarcosine oxidase. A molecular dynamics investigation (2015), Chem. Biodivers., 12, 1163-1171 .
[Riedel 2013] Riedel, M.; Goebel, G.; Abdelmonem, A.M.; Parak, W.J.; Lisdat, F. Photoelectrochemical sensor based on quantum dots and sarcosine oxidase (2013), Chemphyschem, 14, 2338-2342 .
[Tong 2013] Tong, Y.; Xin, Y.; Yang, H.; Zhang, L.; Tao, X.; Xu, H.; Wang, W. Novel affinity purification of monomeric sarcosine oxidase expressed in Escherichia coli (2013), J. Sep. Sci., 36, 3086-3092 .
[Tong 2015] Tong, Y.; Yang, H.; Xin, Y.; Zhang, L.; Wang, W. Novel integration strategy coupling codon and fermentation optimization for efficiently enhancing sarcosine oxidase (SOX) production in recombinant Escherichia coli (2015), World J. Microbiol. Biotechnol., 31, 707-716 .
[Kumar 2017] Kumar, P.; Jaiwal, R.; Pundir, C.S. An improved amperometric creatinine biosensor based on nanoparticles of creatininase, creatinase and sarcosine oxidase (2017), Anal. Biochem., 537, 41-49 .
[Lahham 2021] Lahham, M.; Jha, S.; Goj, D.; Macheroux, P.; Wallner, S. The family of sarcosine oxidases Same reaction, different products (2021), Arch. Biochem. Biophys., 704, 108868 .
[Ida 2005b] Ida, K.; Moriguchi, T.; Suzuki, H. Crystal structure of heterotetrameric sarcosine oxidase from Corynebacterium sp. U-96 (2005), Biochem. Biophys. Res. Commun., 333, 359-366 .
[Hayashi 1980b] Hayashi, S.; Nakamura, S.; Suzuki, M. Corynebacterium sarcosine oxidase A unique enzyme having covalently-bound and noncovalently-bound flavins (1980), Biochem. Biophys. Res. Commun., 96, 924-930 .
[Hayashi 1983c] Hayashi, S.; Suzuki, M.; Nakamura, S. Steady-state kinetics and spectral properties of Corynebacterium sarcosine oxidase (1983), Biochim. Biophys. Acta, 742, 630-646 .
[Wang 2018] Wang, Q.; Xin, Y.; Yang, H.; Tong, Y.; Wang, W. Deflavination of Bacillus sp. sarcosine oxidase and reconstitution of flavoproteins (2018), J. Food Sci. Biotechnol., 37, 909-914 .
[Zheng 2018] Zheng, M.; Hao, M.; Fan, G.; Zhang, Y.; Xin, Y.; Zhang, L. Preparation, reconstruction, and characterization of a predicted Thermomicrobium roseum sarcosine oxidase (2018), Mol. Catal., 455, 132-142 .
[Abe 2017] Abe, Y.; Shoji, M.; Nishiya, Y.; Aiba, H.; Kishimoto, T.; Kitaura, K. The reaction mechanism of sarcosine oxidase elucidated using FMO and QM/MM methods (2017), Phys. Chem. Chem. Phys., 19, 9811-9822 .